APLNR
Type: protein
Organism: Homo sapiens
Identifier: P35414
Protein name: Apelin receptor

Targets:
1. APLNR up-regulates the activity of GNA12 by binding. PMID 35302493
2. APLNR up-regulates the activity of GNA13 by binding. PMID 35302493
3. APLNR up-regulates the activity of GNA14 by binding. PMID 31160049
4. APLNR up-regulates the activity of GNA15 by binding. PMID 35302493
5. APLNR up-regulates the activity of GNAI1 by binding. PMID 31160049, PMID 35302493
6. APLNR up-regulates the activity of GNAI2 by binding. PMID 35302493
7. APLNR up-regulates the activity of GNAI3 by binding. PMID 31160049
8. APLNR up-regulates the activity of GNAO1 by binding. PMID 37742189, PMID 35302493
9. APLNR up-regulates the activity of GNAZ by binding. PMID 35302493